MNX1: pathway-derived functional interactions
Reactome functional interaction network. Organism: Homo sapiens.

MNX1 is acted on by [expression control] CTBP2, SUZ12.